MNXR168693: reaction in the MetaNetX namespace

Reaction: N-(9Z-octadecenoyl) ethanolamine (MNXM107386) + H(+) (MNXM1) + 1,2-di-(9Z-octadecenoyl)-sn-glycero-3-phosphate (MNXM737147) = N,1,2-tri-(9Z-octadecenoyl)-sn-glycero-3-phosphoethanolamine (MNXM146741) + H2O (WATER)
Mass and charge balanced.

The same reaction in each source database:
- Rhea 45532: N,1,2-tri-(9Z-octadecenoyl)-sn-glycero-3-phosphoethanolamine + H2O = N-(9Z-octadecenoyl) ethanolamine + 1,2-di-(9Z-octadecenoyl)-sn-glycero-3-phosphate + H(+)
